Pathway figure: NAD+metabolism connects cellular sub-compartments
Paper: The taming of PARP1 and its impact on NAD+ metabolism. Sarah Hurtado-Bagès, et al. Mol Metab. 2020 Aug;38:100950. PMC7300387, F2
Automatic matches of the figure's words to Homo sapiens gene names (unchecked): NAMPT, PARP1

Caption: NAD+metabolism connects cellular sub-compartments. Most cellular NAD+ is regenerated through the salvage pathway from NAM and to a smaller extent through de novo biosynthesis from dietary sources such as NR (nutrient). The rate-limiting reaction from NAM to NMN is catalyzed by NAMPT enzyme in the nucleocytosol. Three different NMNAT enzymes catalyze the compartmentalized regeneration of NAD+ from the same pool of NMN. The NAD+/NADH pair has key redox functions in the tricarboxylic acid (TCA) cycle and the electron transport chain to drive ATP generation.
